# Equilin
KEGG compound C14392
Also called: 3-Hydroxyestra-1,3,5(10),7-tetraen-17-one

## Properties
* Formula: C18H20O2
* Exact mass: 268.1463
* Mol weight: 268.35

## Classification
* Compounds with biological roles > Steroids > 18-Carbon atoms > Estrane derivatives
* Lipids > ST  Sterol lipids > ST02 Steroids > ST0201 C18 steroids (estrogens) and derivatives

## Comment
* Same as: D04041

## Cross-references
* CAS: 474-86-2
* PubChem: 17395392
* ChEBI: 42309
* LIPIDMAPS: LMST02010026
* PDB-CCD: EQI[PDBj]
* J-GLOBAL: J5.967F
